# oxamate carbamoyltransferase subunit AllF
KEGG ortholog K02381
Symbol: allF, fdrA
EC: 2.1.3.5

## Reactions catalysed
  Carbamoyl phosphate + Oxamate <=> Orthophosphate + Oxalureate (R02937)

## Pathways
  Purine metabolism (map00230)
  Metabolic pathways (map01100)
  Microbial metabolism in diverse environments (map01120)

## Functional classification
  Enzymes > 2. Transferases > 2.1  Transferring one-carbon groups > 2.1.3  Carboxy- and carbamoyltransferases > 2.1.3.5  oxamate carbamoyltransferase

## Genes in model organisms
  Escherichia coli K-12 MG1655: fdrA

## Cross-references
  COG: COG0074
  GO: 0050205

## References
  Kim NY and Kim OB. Oxamic transcarbamylase of Escherichia coli is encoded by the three genes allFGH (formerly fdrA, ylbE, and ylbF). Appl Environ Microbiol 90:e0095724 (2024) doi:10.1128/aem.00957-24
